Curated chemical-gene interactions, Comparative Toxicogenomics Database
Organism: Danio rerio

The compound affects the activity of protein:
- esr2a, esr2b (PMID 25106122)

The compound results in decreased activity of protein:
- esr1 (PMID 25106122)

The compound binds to protein:
- esr2b (PMID 24425189)

Compound: 4,4',4''-(4-propyl-((1)H)-pyrazole-1,3,5-triyl) tris-phenol (MeSH C486184)
